Organism: Yersinia pseudotuberculosis serotype O:3 (strain YPIII)

Sub-pathway: glycine from L-threonine
Step 1 of 2: L-threonine 3-dehydrogenase, gene tdh (YPK_4144), UniProt B1JQW2, EC 1.1.1.103
  L-threonine + NAD(+) = (2S)-2-amino-3-oxobutanoate + NADH + H(+) [RHEA:13161]
  Cofactors: Zn(2+)
  Location: Cytoplasm
  Evidence for the pathway: by sequence model

Pathway: L-threonine degradation via oxydo-reductase pathway (amino-acid degradation) in Yersinia pseudotuberculosis serotype O:3 (strain YPIII).
